Pathway figure: Cell cycle pathway (the chart is from the KEGG database, gene symbolized by ★ and correlation P values can be found in )
Paper: Gene set enrichment analysis and meta-analysis to identify six key genes regulating and controlling the prognosis of esophageal squamous cell carcinoma. Wenwu He, et al. J Thorac Dis. 2018 Oct;10(10):5714-5726. PMC6236198, Figure 6
Automatic matches of the figure's words to Homo sapiens gene names (unchecked): SMC3, SMAD2, SMAD3, SMAD4, MDM2, SKP2, BUB3, BUB1, CDC20, PCNA, CDK7, CDK2, MYT1, E2F1, ORC2, CDC45
